MNXR171856: reaction in the MetaNetX namespace

Reaction: glycine + 2,3-didehydrophenylalanine = glycyldehydrophenylalanine + H2O
Mass and charge balanced.
Compounds:
- glycine (MNXM29; chebi:57305), C2H5NO2, charge 0, SMILES [NH3+]CC(=O)[O-]
- 2,3-didehydrophenylalanine (MNXM748156; chebi:145926), C9H9NO2, charge 0, SMILES [NH3+]C(=CC1=CC=CC=C1)C(=O)[O-]
- glycyldehydrophenylalanine (MNXM748155; chebi:145925), C11H12N2O3, charge 0, SMILES [NH3+]CC(=O)NC(=CC1=CC=CC=C1)C(=O)[O-]
- H2O (WATER; mnx:WATER), H2O, charge 0, SMILES [H]O[H]

The same reaction in each source database:
- Rhea 62704: glycyldehydrophenylalanine + H2O = 2,3-didehydrophenylalanine + glycine
